LGALS3 (Homo sapiens): relations recorded in PhosphoSitePlus

LGALS3 has its phosphorylation controlled by ABL1 [PMID 20150913, 20600357, 22232548, 24269589]; ABL2 [PMID 20150913, 20600357, 24269589]; CSNK1A1 [PMID 8253806, 10961987, 11724777, 15121858, 18302943, 24269589 and 1 more].